MNXR156169: Delta 6 elongase (eicosatetraenoic acid forming)

Reaction: (8Z,11Z,14Z,17Z)-eicosatetraenoyl-CoA (MNXM1092947) + CO2 (MNXM13) + 2 NADP(+) (MNXM5) + CoA (MNXM727276) + H2O (WATER) = (6Z,9Z,12Z,15Z)-octadecatetraenoyl-CoA (MNXM1103967) + malonyl-CoA (MNXM1106093) + 2 NADPH (MNXM738702)
Not balanced or not checked.
Compounds:
- (8Z,11Z,14Z,17Z)-eicosatetraenoyl-CoA (MNXM1092947; biggM:eicos8111417coa)
- CO2 (MNXM13; chebi:16526), CO2, charge 0, SMILES O=C=O
- NADP(+) (MNXM5; chebi:58349), C21H25N7O17P3, charge -3, SMILES NC(=O)C1=CC=C[N+]([C@@H]2O[C@H](COP(=O)([O-])OP(=O)([O-])OC[C@H]3O[C@@H](N4C=NC5=C4N=CN=C5N)[C@H](OP(=O)([O-])[O-])[C@@H]3O)[C@@H](O)[C@H]2O)=C1
- CoA (MNXM727276; chebi:57287), C21H32N7O16P3S, charge -4, SMILES CC(C)(COP(=O)([O-])OP(=O)([O-])OC[C@H]1O[C@@H](N2C=NC3=C2N=CN=C3N)[C@H](O)[C@@H]1OP(=O)([O-])[O-])[C@@H](O)C(=O)NCCC(=O)NCCS
- H2O (WATER; mnx:WATER), H2O, charge 0, SMILES [H]O[H]
- (6Z,9Z,12Z,15Z)-octadecatetraenoyl-CoA (MNXM1103967; chebi:71489), C39H58N7O17P3S, charge -4, SMILES CC/C=C\C/C=C\C/C=C\C/C=C\CCCCC(=O)SCCNC(=O)CCNC(=O)[C@H](O)C(C)(C)COP(=O)([O-])OP(=O)([O-])OC[C@H]1O[C@@H](N2C=NC3=C2N=CN=C3N)[C@H](O)[C@@H]1OP(=O)([O-])[O-]
- malonyl-CoA (MNXM1106093; chebi:57384), C24H33N7O19P3S, charge -5, SMILES CC(C)(COP(=O)([O-])OP(=O)([O-])OC[C@H]1O[C@@H](N2C=NC3=C2N=CN=C3N)[C@H](O)[C@@H]1OP(=O)([O-])[O-])[C@@H](O)C(=O)NCCC(=O)NCCSC(=O)CC(=O)[O-]
- NADPH (MNXM738702; chebi:57783), C21H26N7O17P3, charge -4, SMILES NC(=O)C1=CN([C@@H]2O[C@H](COP(=O)([O-])OP(=O)([O-])OC[C@H]3O[C@@H](N4C=NC5=C4N=CN=C5N)[C@H](OP(=O)([O-])[O-])[C@@H]3O)[C@@H](O)[C@H]2O)C=CC1

The same reaction in each source database:
- BiGG ELO6ETA_c (Delta 6 elongase (eicosatetraenoic acid forming)): CO2 CO2 + Coenzyme A + H2O H2O + 2 Nicotinamide adenine dinucleotide phosphate + (8Z,11Z,14Z,17Z)-eicosatetraenoyl-CoA = 3 H+ + Malonyl CoA C24H33N7O19P3S + 2 Nicotinamide adenine dinucleotide phosphate - reduced + Stearidonyl coenzyme A
